Ligases; Forming carbon-sulfur bonds; Amide--thiol ligases
Rhea reaction RHEA:87323

Enzyme classification: EC 6.2.2.4, Ligases; Forming carbon-sulfur bonds; Amide--thiol ligases
Equation: GMP + L-cysteine + ATP = 6-(L-cystein-S-yl)-6-deoxy-5'-guanylate + AMP + diphosphate + H(+)
Left side:
- GMP [guanosine 5'-monophosphate(2−)]: CHEBI:58115; formula C10H12N5O8P, charge -2; SMILES Nc1nc2c(ncn2[C@@H]2O[C@H](COP(=O)([O-])[O-])[C@@H](O)[C@H]2O)c(=O)[nH]1
- L-cysteine [L-cysteine zwitterion]: CHEBI:35235; formula C3H7NO2S, charge 0; SMILES [NH3+][C@@H](CS)C(=O)[O-]
- ATP [ATP(4−)]: CHEBI:30616; formula C10H12N5O13P3, charge -4; SMILES Nc1ncnc2c1ncn2[C@@H]1O[C@H](COP(=O)([O-])OP(=O)([O-])OP(=O)([O-])[O-])[C@@H](O)[C@H]1O
Right side:
- 6-(L-cystein-S-yl)-6-deoxy-5'-guanylate [6-(L-cystein-S-yl)-6-deoxy-5'-guanylate(2-)]: CHEBI:747622; formula C13H17N6O9PS, charge -2
- AMP [adenosine 5'-monophosphate(2−)]: CHEBI:456215; formula C10H12N5O7P, charge -2; SMILES Nc1ncnc2c1ncn2[C@@H]1O[C@H](COP(=O)([O-])[O-])[C@@H](O)[C@H]1O
- diphosphate [diphosphate(3−)]: CHEBI:33019; formula HO7P2, charge -3; SMILES O=P([O-])([O-])OP(=O)([O-])O
- H(+) [hydron]: CHEBI:15378; formula H, charge 1; SMILES [H+]
Status: approved, chemically balanced.
Cross-references: MetaCyc RXN-25881
Comment: Multi-step reaction: RHEA:87307 + RHEA:87315

Literature: PMID:29947149, PMID:24038828, PMID:38747847
